aflatoxin G1
Mus musculus, Comparative Toxicogenomics Database, MeSH C027955

Aflatoxin G1 results in increased expression of mRNA:
- Ccl2, Cxcl1, Cxcl2, Il1b, Il6, Tnf (PMID 25445582)
- Cyp2e1 (PMID 36997055)

Aflatoxin G1 results in increased expression of protein:
- Hmox1, Ptgs2, Sod2, Tnf, Vegfa (PMID 25445582)
- Cyp2e1 (PMID 36997055)

Aflatoxin G1 results in increased phosphorylation of protein:
- Stat3 (PMID 25445582)

Interactions in context:
- TNFRSF1B protein inhibits the reaction [aflatoxin G1 results in increased expression of CXCL2 mRNA] (PMID 36997055)
- TNFRSF1B protein inhibits the reaction [aflatoxin G1 results in increased expression of CYP2E1 mRNA] (PMID 36997055)
- TNFRSF1B protein inhibits the reaction [aflatoxin G1 results in increased expression of CYP2E1 protein] (PMID 36997055)
- aflatoxin G1 results in increased expression of and results in increased localization of H2AX protein (PMID 36997055)
- TNFRSF1B protein inhibits the reaction [aflatoxin G1 results in increased expression of H2AX protein] (PMID 36997055)
- aflatoxin G1 inhibits the reaction [Lipopolysaccharides results in increased secretion of IL10 protein] (PMID 22445859)
- [aflatoxin G1 co-treated with Aflatoxin B1] inhibits the reaction [Lipopolysaccharides results in increased secretion of IL12B protein] (PMID 22445859)
- [aflatoxin G1 co-treated with aflatoxin B2] inhibits the reaction [Lipopolysaccharides results in increased secretion of IL12B protein] (PMID 22445859)
- TNFRSF1B protein inhibits the reaction [aflatoxin G1 results in increased expression of IL6 mRNA] (PMID 36997055)
- aflatoxin G1 results in increased expression of and affects the localization of RELA protein (PMID 25445582)
- aflatoxin G1 inhibits the reaction [Lipopolysaccharides results in increased expression of TLR2 protein] (PMID 22445859)
- [aflatoxin G1 co-treated with Aflatoxin B1] inhibits the reaction [Lipopolysaccharides results in increased secretion of TNF protein] (PMID 22445859)
- aflatoxin G1 inhibits the reaction [Lipopolysaccharides results in increased secretion of TNF protein] (PMID 22445859)
- TNFRSF1B protein inhibits the reaction [aflatoxin G1 results in increased expression of TNF mRNA] (PMID 36997055)
- TNFRSF1B protein inhibits the reaction [aflatoxin G1 results in increased expression of TNF protein] (PMID 36997055)

Effects on cell and tissue processes:
- aflatoxin G1 results in increased cell migration, in Pulmonary Alveoli, Macrophages (PMID 25445582)
- aflatoxin G1 results in increased cell migration, in Pulmonary Alveoli, Lymphocytes (PMID 25445582)
- aflatoxin G1 results in increased cell population proliferation, in Pulmonary Alveoli, Epithelial Cells (PMID 25445582)
